Pathway figure: Vitamin A uptake, transport, and metabolism
Paper: The molecular aspects of absorption and metabolism of carotenoids and retinoids in vertebrates. Made Airanthi K. Widjaja-Adhi, et al. Biochim Biophys Acta Mol Cell Biol Lipids. ;1865(11):158571-158571. PMC7244374, F1
Candidate Homo sapiens genes, from OCR of the figure and alias matching: SCARB1, LRAT, RBP4, TTR, STRA6

Caption: Dietary retinyl esters (REs) and provitamin A carotenoids (pCars) are absorbed by enterocytes and converted into all-trans-retinol (ROL). The subsequent esterification of ROL enables the effective packaging and transport of REs by chylomicrons (represented by yellow spheres). Circulating chylomicrons deliver REs to the peripheral tissues, including the liver, where upon hydrolysis of REs resulting ROL is transported to hepatic stellate cells, re-esterified and stored. The mobilization of the hepatic pool of retinoids requires the hydrolysis of REs, transport of ROL back to the hepatocytes, and binding to RBP4. The complex of RBP4 and TTR is subsequently secreted to the blood stream. The effective uptake of ROL bound to RBP4 is achieved by the interaction of holo-RBP4 with its cell surface receptor, STRA6. Inside the peripheral tissues, ROL can be enzymatically oxidized to all-trans-retinaldehyde (RAL) and all-trans-retinoic acid (RA). In specialized RPE and photoreceptor cells, ROL can be utilized for the production of visual chromophore (11-cis-RAL) via the visual cycle metabolic pathway. Each step of the vitamin A metabolic pathways is accompanied by a set of specialized receptors, enzymes, and binding proteins. Those with known 3D structures are represented by colored cartoon structures. Proteins for which detailed molecular architectures remain unknown are depicted as grey colored models. Abbreviations used are the following: BCDO1, β,β-carotene-15,15-dioxygenase; CRABPs, cellular retinoic acid-binding proteins; CRBP1, cellular retinol-binding protein 1; CRBP2, cellular retinol-binding protein 2; CRBPs, cellular retinol-binding proteins; LRAT, lecithin:retinol acyltransferase; RALDHs: retinaldehyde dehydrogenases; REHs, retinyl ester hydrolases; RBP4, serum retinol-binding protein; SCARB1, scavenger receptor class B type 1; SDRs, short-chain dehydrogenases/reductases; STRA6, stimulated by retinoic acid 6; TTR, transthyretin.
